Organism: Homo sapiens

Subunits:
Serine/threonine-protein kinase mTOR (MTOR, UniProt P42345), EC 2.7.11.1. Kinase subunit of both mTORC1 and mTORC2, which regulate cell growth and survival in response to nutrient and hormonal signals. mTORC1 is activated in response to growth factors or amino-acids. Amino-acid-signaling to mTORC1 is mediated by Rag GTPases, which cause amino-acid-induced relocalization of mTOR within the endomembrane system. Growth factor-stimulated mTORC1 activation involves AKT1-mediated phosphorylation of TSC1-TSC2, which leads to the activation of the RHEB GTPase that potently activates the protein kinase activity of mTORC1. Activated mTORC1 up-regulates protein synthesis by phosphorylating key regulators of mRNA translation and ribosome synthesis. mTORC1 phosphorylates EIF4EBP1 and releases it from inhibiting the elongation initiation factor 4E (eiF4E). mTORC1 phosphorylates and activates S6K1 at 'Thr-421', which then promotes protein synthesis by phosphorylating PDCD4 and targeting it for degradation. mTORC2 is also activated by growth factors, but seems to be nutrient- insensitive. mTORC2 seems to function upstream of Rho GTPases to regulate the actin cytoskeleton, probably by activating one or more Rho-type guanine nucleotide exchange factors. mTORC2 promotes the serum-induced formation of stress-fibers or F-actin. mTORC2 plays a critical role in AKT1 'Ser-473' phosphorylation, which may facilitate the phosphorylation of the activation loop of AKT1 on 'Thr-308' by PDK1 which is a prerequisite for full activation. mTORC2 regulates the phosphorylation of SGK1 at 'Ser-422'. mTORC2 also modulates the phosphorylation of PRKCA on 'Ser-657'
Target of rapamycin complex subunit LST8 (MLST8, UniProt Q9BVC4). Subunit of both mTORC1 and mTORC2, which regulates cell growth and survival in response to nutrient and hormonal signals. mTORC1 is activated in response to growth factors or amino acids. Growth factor-stimulated mTORC1 activation involves a AKT1-mediated phosphorylation of TSC1-TSC2, which leads to the activation of the RHEB GTPase that potently activates the protein kinase activity of mTORC1. Amino acid-signaling to mTORC1 requires its relocalization to the lysosomes mediated by the Ragulator complex and the Rag GTPases. Activated mTORC1 up-regulates protein synthesis by phosphorylating key regulators of mRNA translation and ribosome synthesis. mTORC1 phosphorylates EIF4EBP1 and releases it from inhibiting the elongation initiation factor 4E (eiF4E). mTORC1 phosphorylates and activates S6K1 at 'Thr-389', which then promotes protein synthesis by phosphorylating PDCD4 and targeting it for degradation. Within mTORC1, LST8 interacts directly with MTOR and enhances its kinase activity. In nutrient-poor conditions, stabilizes the MTOR-RPTOR interaction and favors RPTOR-mediated inhibition of MTOR activity. mTORC2 is also activated by growth factors, but seems to be nutrient-insensitive. mTORC2 seems to function upstream of Rho GTPases to regulate the actin cytoskeleton, probably by activating one or more Rho-type guanine nucleotide exchange factors. mTORC2 promotes the serum-induced formation of stress-fibers or F-actin. mTORC2 plays a critical role in AKT1 'Ser-473' phosphorylation, which may facilitate the phosphorylation of the activation loop of AKT1 on 'Thr-308' by PDK1 which is a prerequisite for full activation. mTORC2 regulates the phosphorylation of SGK1 at 'Ser-422'. mTORC2 also modulates the phosphorylation of PRKCA on 'Ser-657'.
Regulatory-associated protein of mTOR (RPTOR, UniProt Q8N122). Involved in the control of the mammalian target of rapamycin complex 1 (mTORC1) activity which regulates cell growth and survival, and autophagy in response to nutrient and hormonal signals; functions as a scaffold for recruiting mTORC1 substrates. mTORC1 is activated in response to growth factors or amino acids. Growth factor-stimulated mTORC1 activation involves a AKT1-mediated phosphorylation of TSC1-TSC2, which leads to the activation of the RHEB GTPase that potently activates the protein kinase activity of mTORC1. Amino acid-signaling to mTORC1 requires its relocalization to the lysosomes mediated by the Ragulator complex and the Rag GTPases. Activated mTORC1 up-regulates protein synthesis by phosphorylating key regulators of mRNA translation and ribosome synthesis. mTORC1 phosphorylates EIF4EBP1 and releases it from inhibiting the elongation initiation factor 4E (eiF4E). mTORC1 phosphorylates and activates S6K1 at 'Thr-389', which then promotes protein synthesis by phosphorylating PDCD4 and targeting it for degradation. Involved in ciliogenesis.

Enzyme or complex: mTOR-signaling complex (FRAP1/mTOR, GBL, RAPTOR)